benzimidazole
Rattus norvegicus, Comparative Toxicogenomics Database, MeSH C031000

Benzimidazole results in increased stability of protein:
- Epas1 (PMID 23545307)

Interactions in context:
- benzimidazole analog inhibits the reaction [Capsaicin results in increased activity of TRPV1 protein] (PMID 16135784)
- benzimidazole analog inhibits the reaction [Protons results in increased activity of TRPV1 protein] (PMID 16135784)
- capsazepine inhibits the reaction [benzimidazole analog inhibits the reaction [Protons results in increased activity of TRPV1 protein]] (PMID 16135784)
- N-(3-methoxyphenyl)-4-chlorocinnamanilide inhibits the reaction [benzimidazole analog inhibits the reaction [Protons results in increased activity of TRPV1 protein]] (PMID 16135784)
